Possible Homo sapiens genes, matched automatically to the figure's text: ADIPOR1, ADIPOR2, PPARA, CAMKK1, ACO1, SIRT1, UCP2
Possible Mus musculus genes, matched automatically to the figure's text: Adipor1, Adipor2, Ppara, Aco1, Sirt1, ac, Ucp2

Caption: Scheme illustrating the actions of adiponectin/AdipoR agonist, AdipoRon, in the liver and the muscle. Adiponectin and the AdipoR agonist, AdipoRon participate in the regulation of glucose and lipid metabolism through their critical effects within the liver and muscle. In the liver, adiponectin/AdipoRon activates not only the AMPK pathway via AdipoR1 but the PPARα pathways via AdipoR2, thus doubly ameliorating insulin resistance and steatosis [, ]. In the muscle, adiponectin/AdipoRon regulates PGC-1α through the AMPK-SIRT1 and the calcium-CaMKK pathways to promote mitochondrial biogenesis via AdipoR1 [, ]
Paper: Drug development research for novel adiponectin receptor-targeted antidiabetic drugs contributing to healthy longevity. Miki Okada-Iwabu, et al. Diabetol Int. 2019 Oct;10(4):237-244. PMC6763548, F1
Pathway figure: Scheme illustrating the actions of adiponectin/AdipoR agonist, AdipoRon, in the liver and the muscle
